Curated chemical-gene interactions, Comparative Toxicogenomics Database (part 14 of 16)
Organism: Mus musculus

- [the compound co-treated with 2,5,2',5'-tetrachlorobiphenyl co-treated with 2,4,5,2',5'-pentachlorobiphenyl co-treated with 2,2',3',4,4',5-hexachlorobiphenyl co-treated with 2,4,5,2',4',5'-hexachlorobiphenyl co-treated with PCB 180] results in decreased expression of SLITRK4 mRNA (PMID 25510870)
- [the compound co-treated with 2,5,2',5'-tetrachlorobiphenyl co-treated with 2,4,5,2',5'-pentachlorobiphenyl co-treated with 2,2',3',4,4',5-hexachlorobiphenyl co-treated with 2,4,5,2',4',5'-hexachlorobiphenyl co-treated with PCB 180] results in increased expression of SMARCD1 mRNA (PMID 25510870)
- [the compound co-treated with 2,5,2',5'-tetrachlorobiphenyl co-treated with 2,4,5,2',5'-pentachlorobiphenyl co-treated with 2,2',3',4,4',5-hexachlorobiphenyl co-treated with 2,4,5,2',4',5'-hexachlorobiphenyl co-treated with PCB 180] results in increased expression of SMC2 mRNA (PMID 25510870)
- [the compound co-treated with 2,5,2',5'-tetrachlorobiphenyl co-treated with 2,4,5,2',5'-pentachlorobiphenyl co-treated with 2,2',3',4,4',5-hexachlorobiphenyl co-treated with 2,4,5,2',4',5'-hexachlorobiphenyl co-treated with PCB 180] results in decreased expression of SMC2OS mRNA (PMID 25510870)
- [the compound co-treated with 2,5,2',5'-tetrachlorobiphenyl co-treated with 2,4,5,2',5'-pentachlorobiphenyl co-treated with 2,2',3',4,4',5-hexachlorobiphenyl co-treated with 2,4,5,2',4',5'-hexachlorobiphenyl co-treated with PCB 180] results in increased expression of SMC4 mRNA (PMID 25510870)
- [the compound co-treated with 2,5,2',5'-tetrachlorobiphenyl co-treated with 2,4,5,2',5'-pentachlorobiphenyl co-treated with 2,2',3',4,4',5-hexachlorobiphenyl co-treated with 2,4,5,2',4',5'-hexachlorobiphenyl co-treated with PCB 180] results in increased expression of SMCHD1 mRNA (PMID 25510870)
- [the compound co-treated with 2,5,2',5'-tetrachlorobiphenyl co-treated with 2,4,5,2',5'-pentachlorobiphenyl co-treated with 2,2',3',4,4',5-hexachlorobiphenyl co-treated with 2,4,5,2',4',5'-hexachlorobiphenyl co-treated with PCB 180] results in decreased expression of SMIM1 mRNA (PMID 25510870)
- [the compound co-treated with 2,5,2',5'-tetrachlorobiphenyl co-treated with 2,4,5,2',5'-pentachlorobiphenyl co-treated with 2,2',3',4,4',5-hexachlorobiphenyl co-treated with 2,4,5,2',4',5'-hexachlorobiphenyl co-treated with PCB 180] results in decreased expression of SMIM15 mRNA (PMID 25510870)
- [the compound co-treated with 2,5,2',5'-tetrachlorobiphenyl co-treated with 2,4,5,2',5'-pentachlorobiphenyl co-treated with 2,2',3',4,4',5-hexachlorobiphenyl co-treated with 2,4,5,2',4',5'-hexachlorobiphenyl co-treated with PCB 180] results in decreased expression of SMIM20 mRNA (PMID 25510870)
- [the compound co-treated with 2,5,2',5'-tetrachlorobiphenyl co-treated with 2,4,5,2',5'-pentachlorobiphenyl co-treated with 2,2',3',4,4',5-hexachlorobiphenyl co-treated with 2,4,5,2',4',5'-hexachlorobiphenyl co-treated with PCB 180] results in increased expression of SMPD3 mRNA (PMID 25510870)
- [the compound co-treated with 2,5,2',5'-tetrachlorobiphenyl co-treated with 2,4,5,2',5'-pentachlorobiphenyl co-treated with 2,2',3',4,4',5-hexachlorobiphenyl co-treated with 2,4,5,2',4',5'-hexachlorobiphenyl co-treated with PCB 180] results in decreased expression of SMPX mRNA (PMID 25510870)
- [the compound co-treated with 2,5,2',5'-tetrachlorobiphenyl co-treated with 2,4,5,2',5'-pentachlorobiphenyl co-treated with 2,2',3',4,4',5-hexachlorobiphenyl co-treated with 2,4,5,2',4',5'-hexachlorobiphenyl co-treated with PCB 180] results in decreased expression of SMYD1 mRNA (PMID 25510870)
- [the compound co-treated with 2,5,2',5'-tetrachlorobiphenyl co-treated with 2,4,5,2',5'-pentachlorobiphenyl co-treated with 2,2',3',4,4',5-hexachlorobiphenyl co-treated with 2,4,5,2',4',5'-hexachlorobiphenyl co-treated with PCB 180] results in increased expression of SNAPIN mRNA (PMID 25510870)
- [the compound co-treated with 2,5,2',5'-tetrachlorobiphenyl co-treated with 2,4,5,2',5'-pentachlorobiphenyl co-treated with 2,2',3',4,4',5-hexachlorobiphenyl co-treated with 2,4,5,2',4',5'-hexachlorobiphenyl co-treated with PCB 180] results in decreased expression of SNHG9 mRNA (PMID 25510870)
- [the compound co-treated with 2,5,2',5'-tetrachlorobiphenyl co-treated with 2,4,5,2',5'-pentachlorobiphenyl co-treated with 2,2',3',4,4',5-hexachlorobiphenyl co-treated with 2,4,5,2',4',5'-hexachlorobiphenyl co-treated with PCB 180] results in decreased expression of SNRK mRNA (PMID 25510870)
- [the compound co-treated with 2,5,2',5'-tetrachlorobiphenyl co-treated with 2,4,5,2',5'-pentachlorobiphenyl co-treated with 2,2',3',4,4',5-hexachlorobiphenyl co-treated with 2,4,5,2',4',5'-hexachlorobiphenyl co-treated with PCB 180] results in decreased expression of SNRNP35 mRNA (PMID 25510870)
- [the compound co-treated with 2,5,2',5'-tetrachlorobiphenyl co-treated with 2,4,5,2',5'-pentachlorobiphenyl co-treated with 2,2',3',4,4',5-hexachlorobiphenyl co-treated with 2,4,5,2',4',5'-hexachlorobiphenyl co-treated with PCB 180] results in decreased expression of SNTG1 mRNA (PMID 25510870)
- [the compound co-treated with 2,5,2',5'-tetrachlorobiphenyl co-treated with 2,4,5,2',5'-pentachlorobiphenyl co-treated with 2,2',3',4,4',5-hexachlorobiphenyl co-treated with 2,4,5,2',4',5'-hexachlorobiphenyl co-treated with PCB 180] results in increased expression of SNX29 mRNA (PMID 25510870)
- [the compound co-treated with 2,5,2',5'-tetrachlorobiphenyl co-treated with 2,4,5,2',5'-pentachlorobiphenyl co-treated with 2,2',3',4,4',5-hexachlorobiphenyl co-treated with 2,4,5,2',4',5'-hexachlorobiphenyl co-treated with PCB 180] results in increased expression of SOCS2 mRNA (PMID 25510870)
- [the compound co-treated with 2,5,2',5'-tetrachlorobiphenyl co-treated with 2,4,5,2',5'-pentachlorobiphenyl co-treated with 2,2',3',4,4',5-hexachlorobiphenyl co-treated with 2,4,5,2',4',5'-hexachlorobiphenyl co-treated with PCB 180] results in decreased expression of SOSTDC1 mRNA (PMID 25510870)
- [the compound co-treated with 2,5,2',5'-tetrachlorobiphenyl co-treated with 2,4,5,2',5'-pentachlorobiphenyl co-treated with 2,2',3',4,4',5-hexachlorobiphenyl co-treated with 2,4,5,2',4',5'-hexachlorobiphenyl co-treated with PCB 180] results in decreased expression of SOWAHA mRNA (PMID 25510870)
- [the compound co-treated with 2,5,2',5'-tetrachlorobiphenyl co-treated with 2,4,5,2',5'-pentachlorobiphenyl co-treated with 2,2',3',4,4',5-hexachlorobiphenyl co-treated with 2,4,5,2',4',5'-hexachlorobiphenyl co-treated with PCB 180] results in increased expression of SOX11 mRNA (PMID 25510870)
- [the compound co-treated with 2,5,2',5'-tetrachlorobiphenyl co-treated with 2,4,5,2',5'-pentachlorobiphenyl co-treated with 2,2',3',4,4',5-hexachlorobiphenyl co-treated with 2,4,5,2',4',5'-hexachlorobiphenyl co-treated with PCB 180] results in increased expression of SOX14 mRNA (PMID 25510870)
- [the compound co-treated with 2,5,2',5'-tetrachlorobiphenyl co-treated with 2,4,5,2',5'-pentachlorobiphenyl co-treated with 2,2',3',4,4',5-hexachlorobiphenyl co-treated with 2,4,5,2',4',5'-hexachlorobiphenyl co-treated with PCB 180] results in decreased expression of SPACA5 mRNA (PMID 25510870)
- [the compound co-treated with 2,5,2',5'-tetrachlorobiphenyl co-treated with 2,4,5,2',5'-pentachlorobiphenyl co-treated with 2,2',3',4,4',5-hexachlorobiphenyl co-treated with 2,4,5,2',4',5'-hexachlorobiphenyl co-treated with PCB 180] results in increased expression of SPATA13 mRNA (PMID 25510870)
- [the compound co-treated with 2,5,2',5'-tetrachlorobiphenyl co-treated with 2,4,5,2',5'-pentachlorobiphenyl co-treated with 2,2',3',4,4',5-hexachlorobiphenyl co-treated with 2,4,5,2',4',5'-hexachlorobiphenyl co-treated with PCB 180] results in decreased expression of SPATA19 mRNA (PMID 25510870)
- [the compound co-treated with 2,5,2',5'-tetrachlorobiphenyl co-treated with 2,4,5,2',5'-pentachlorobiphenyl co-treated with 2,2',3',4,4',5-hexachlorobiphenyl co-treated with 2,4,5,2',4',5'-hexachlorobiphenyl co-treated with PCB 180] results in decreased expression of SPATA20 mRNA (PMID 25510870)
- [the compound co-treated with 2,5,2',5'-tetrachlorobiphenyl co-treated with 2,4,5,2',5'-pentachlorobiphenyl co-treated with 2,2',3',4,4',5-hexachlorobiphenyl co-treated with 2,4,5,2',4',5'-hexachlorobiphenyl co-treated with PCB 180] results in decreased expression of SPATA45 mRNA (PMID 25510870)
- [the compound co-treated with 2,5,2',5'-tetrachlorobiphenyl co-treated with 2,4,5,2',5'-pentachlorobiphenyl co-treated with 2,2',3',4,4',5-hexachlorobiphenyl co-treated with 2,4,5,2',4',5'-hexachlorobiphenyl co-treated with PCB 180] results in decreased expression of SPATC1 mRNA (PMID 25510870)
- [the compound co-treated with 2,5,2',5'-tetrachlorobiphenyl co-treated with 2,4,5,2',5'-pentachlorobiphenyl co-treated with 2,2',3',4,4',5-hexachlorobiphenyl co-treated with 2,4,5,2',4',5'-hexachlorobiphenyl co-treated with PCB 180] results in increased expression of SPC24 mRNA (PMID 25510870)
- [the compound co-treated with 2,5,2',5'-tetrachlorobiphenyl co-treated with 2,4,5,2',5'-pentachlorobiphenyl co-treated with 2,2',3',4,4',5-hexachlorobiphenyl co-treated with 2,4,5,2',4',5'-hexachlorobiphenyl co-treated with PCB 180] results in increased expression of SPC25 mRNA (PMID 25510870)
- [the compound co-treated with 2,5,2',5'-tetrachlorobiphenyl co-treated with 2,4,5,2',5'-pentachlorobiphenyl co-treated with 2,2',3',4,4',5-hexachlorobiphenyl co-treated with 2,4,5,2',4',5'-hexachlorobiphenyl co-treated with PCB 180] results in decreased expression of SPCS2 mRNA (PMID 25510870)
- [the compound co-treated with 2,5,2',5'-tetrachlorobiphenyl co-treated with 2,4,5,2',5'-pentachlorobiphenyl co-treated with 2,2',3',4,4',5-hexachlorobiphenyl co-treated with 2,4,5,2',4',5'-hexachlorobiphenyl co-treated with PCB 180] results in increased expression of SPDL1 mRNA (PMID 25510870)
- [the compound co-treated with 2,5,2',5'-tetrachlorobiphenyl co-treated with 2,4,5,2',5'-pentachlorobiphenyl co-treated with 2,2',3',4,4',5-hexachlorobiphenyl co-treated with 2,4,5,2',4',5'-hexachlorobiphenyl co-treated with PCB 180] results in increased expression of SPEER4C1 mRNA (PMID 25510870)
- [the compound co-treated with 2,5,2',5'-tetrachlorobiphenyl co-treated with 2,4,5,2',5'-pentachlorobiphenyl co-treated with 2,2',3',4,4',5-hexachlorobiphenyl co-treated with 2,4,5,2',4',5'-hexachlorobiphenyl co-treated with PCB 180] results in increased expression of SPIN1 mRNA (PMID 25510870)
- [the compound co-treated with 2,5,2',5'-tetrachlorobiphenyl co-treated with 2,4,5,2',5'-pentachlorobiphenyl co-treated with 2,2',3',4,4',5-hexachlorobiphenyl co-treated with 2,4,5,2',4',5'-hexachlorobiphenyl co-treated with PCB 180] results in decreased expression of SPINT1 mRNA (PMID 25510870)
- [the compound co-treated with 2,5,2',5'-tetrachlorobiphenyl co-treated with 2,4,5,2',5'-pentachlorobiphenyl co-treated with 2,2',3',4,4',5-hexachlorobiphenyl co-treated with 2,4,5,2',4',5'-hexachlorobiphenyl co-treated with PCB 180] results in decreased expression of SPINT3 mRNA (PMID 25510870)
- [the compound co-treated with 2,5,2',5'-tetrachlorobiphenyl co-treated with 2,4,5,2',5'-pentachlorobiphenyl co-treated with 2,2',3',4,4',5-hexachlorobiphenyl co-treated with 2,4,5,2',4',5'-hexachlorobiphenyl co-treated with PCB 180] results in decreased expression of SPINT4 mRNA (PMID 25510870)
- [the compound co-treated with 2,5,2',5'-tetrachlorobiphenyl co-treated with 2,4,5,2',5'-pentachlorobiphenyl co-treated with 2,2',3',4,4',5-hexachlorobiphenyl co-treated with 2,4,5,2',4',5'-hexachlorobiphenyl co-treated with PCB 180] results in decreased expression of SPOCK1 mRNA (PMID 25510870)
- [the compound co-treated with 2,5,2',5'-tetrachlorobiphenyl co-treated with 2,4,5,2',5'-pentachlorobiphenyl co-treated with 2,2',3',4,4',5-hexachlorobiphenyl co-treated with 2,4,5,2',4',5'-hexachlorobiphenyl co-treated with PCB 180] results in decreased expression of SPOCK3 mRNA (PMID 25510870)
- [the compound co-treated with 2,5,2',5'-tetrachlorobiphenyl co-treated with 2,4,5,2',5'-pentachlorobiphenyl co-treated with 2,2',3',4,4',5-hexachlorobiphenyl co-treated with 2,4,5,2',4',5'-hexachlorobiphenyl co-treated with PCB 180] results in decreased expression of SPON1 mRNA (PMID 25510870)
- [the compound co-treated with 2,5,2',5'-tetrachlorobiphenyl co-treated with 2,4,5,2',5'-pentachlorobiphenyl co-treated with 2,2',3',4,4',5-hexachlorobiphenyl co-treated with 2,4,5,2',4',5'-hexachlorobiphenyl co-treated with PCB 180] results in decreased expression of SPOP mRNA (PMID 25510870)
- [the compound co-treated with 2,5,2',5'-tetrachlorobiphenyl co-treated with 2,4,5,2',5'-pentachlorobiphenyl co-treated with 2,2',3',4,4',5-hexachlorobiphenyl co-treated with 2,4,5,2',4',5'-hexachlorobiphenyl co-treated with PCB 180] results in decreased expression of SPRR2F mRNA (PMID 25510870)
- [the compound co-treated with 2,5,2',5'-tetrachlorobiphenyl co-treated with 2,4,5,2',5'-pentachlorobiphenyl co-treated with 2,2',3',4,4',5-hexachlorobiphenyl co-treated with 2,4,5,2',4',5'-hexachlorobiphenyl co-treated with PCB 180] results in decreased expression of SPRR2J-PS mRNA (PMID 25510870)
- [the compound co-treated with 2,5,2',5'-tetrachlorobiphenyl co-treated with 2,4,5,2',5'-pentachlorobiphenyl co-treated with 2,2',3',4,4',5-hexachlorobiphenyl co-treated with 2,4,5,2',4',5'-hexachlorobiphenyl co-treated with PCB 180] results in increased expression of SPTA1 mRNA (PMID 25510870)
- [the compound co-treated with 2,5,2',5'-tetrachlorobiphenyl co-treated with 2,4,5,2',5'-pentachlorobiphenyl co-treated with 2,2',3',4,4',5-hexachlorobiphenyl co-treated with 2,4,5,2',4',5'-hexachlorobiphenyl co-treated with PCB 180] results in decreased expression of SPTLC3 mRNA (PMID 25510870)
- [the compound co-treated with 2,5,2',5'-tetrachlorobiphenyl co-treated with 2,4,5,2',5'-pentachlorobiphenyl co-treated with 2,2',3',4,4',5-hexachlorobiphenyl co-treated with 2,4,5,2',4',5'-hexachlorobiphenyl co-treated with PCB 180] results in decreased expression of SRGAP2 mRNA (PMID 25510870)
- [the compound co-treated with 2,5,2',5'-tetrachlorobiphenyl co-treated with 2,4,5,2',5'-pentachlorobiphenyl co-treated with 2,2',3',4,4',5-hexachlorobiphenyl co-treated with 2,4,5,2',4',5'-hexachlorobiphenyl co-treated with PCB 180] results in increased expression of SRRM4 mRNA (PMID 25510870)
- [the compound co-treated with 2,5,2',5'-tetrachlorobiphenyl co-treated with 2,4,5,2',5'-pentachlorobiphenyl co-treated with 2,2',3',4,4',5-hexachlorobiphenyl co-treated with 2,4,5,2',4',5'-hexachlorobiphenyl co-treated with PCB 180] results in increased expression of SRSF6 mRNA (PMID 25510870)
- [the compound co-treated with 2,5,2',5'-tetrachlorobiphenyl co-treated with 2,4,5,2',5'-pentachlorobiphenyl co-treated with 2,2',3',4,4',5-hexachlorobiphenyl co-treated with 2,4,5,2',4',5'-hexachlorobiphenyl co-treated with PCB 180] results in decreased expression of SSTR3 mRNA (PMID 25510870)
- [the compound co-treated with 2,5,2',5'-tetrachlorobiphenyl co-treated with 2,4,5,2',5'-pentachlorobiphenyl co-treated with 2,2',3',4,4',5-hexachlorobiphenyl co-treated with 2,4,5,2',4',5'-hexachlorobiphenyl co-treated with PCB 180] results in increased expression of ST6GAL1 mRNA (PMID 25510870)
- [the compound co-treated with 2,5,2',5'-tetrachlorobiphenyl co-treated with 2,4,5,2',5'-pentachlorobiphenyl co-treated with 2,2',3',4,4',5-hexachlorobiphenyl co-treated with 2,4,5,2',4',5'-hexachlorobiphenyl co-treated with PCB 180] results in decreased expression of ST6GALNAC6 mRNA (PMID 25510870)
- [the compound co-treated with 2,5,2',5'-tetrachlorobiphenyl co-treated with 2,4,5,2',5'-pentachlorobiphenyl co-treated with 2,2',3',4,4',5-hexachlorobiphenyl co-treated with 2,4,5,2',4',5'-hexachlorobiphenyl co-treated with PCB 180] results in increased expression of ST8SIA2 mRNA (PMID 25510870)
- [the compound co-treated with 2,5,2',5'-tetrachlorobiphenyl co-treated with 2,4,5,2',5'-pentachlorobiphenyl co-treated with 2,2',3',4,4',5-hexachlorobiphenyl co-treated with 2,4,5,2',4',5'-hexachlorobiphenyl co-treated with PCB 180] results in decreased expression of ST8SIA5 mRNA (PMID 25510870)
- [the compound co-treated with 2,5,2',5'-tetrachlorobiphenyl co-treated with 2,4,5,2',5'-pentachlorobiphenyl co-treated with 2,2',3',4,4',5-hexachlorobiphenyl co-treated with 2,4,5,2',4',5'-hexachlorobiphenyl co-treated with PCB 180] results in increased expression of STAB2 mRNA (PMID 25510870)
- [the compound co-treated with 2,5,2',5'-tetrachlorobiphenyl co-treated with 2,4,5,2',5'-pentachlorobiphenyl co-treated with 2,2',3',4,4',5-hexachlorobiphenyl co-treated with 2,4,5,2',4',5'-hexachlorobiphenyl co-treated with PCB 180] results in increased expression of STIL mRNA (PMID 25510870)
- [the compound co-treated with 2,5,2',5'-tetrachlorobiphenyl co-treated with 2,4,5,2',5'-pentachlorobiphenyl co-treated with 2,2',3',4,4',5-hexachlorobiphenyl co-treated with 2,4,5,2',4',5'-hexachlorobiphenyl co-treated with PCB 180] results in decreased expression of STK35 mRNA (PMID 25510870)
- [the compound co-treated with 2,5,2',5'-tetrachlorobiphenyl co-treated with 2,4,5,2',5'-pentachlorobiphenyl co-treated with 2,2',3',4,4',5-hexachlorobiphenyl co-treated with 2,4,5,2',4',5'-hexachlorobiphenyl co-treated with PCB 180] results in increased expression of STK38 mRNA (PMID 25510870)
- [the compound co-treated with 2,5,2',5'-tetrachlorobiphenyl co-treated with 2,4,5,2',5'-pentachlorobiphenyl co-treated with 2,2',3',4,4',5-hexachlorobiphenyl co-treated with 2,4,5,2',4',5'-hexachlorobiphenyl co-treated with PCB 180] results in decreased expression of STRIP2 mRNA (PMID 25510870)
- [the compound co-treated with 2,5,2',5'-tetrachlorobiphenyl co-treated with 2,4,5,2',5'-pentachlorobiphenyl co-treated with 2,2',3',4,4',5-hexachlorobiphenyl co-treated with 2,4,5,2',4',5'-hexachlorobiphenyl co-treated with PCB 180] results in decreased expression of STX1B mRNA (PMID 25510870)
- [the compound co-treated with 2,5,2',5'-tetrachlorobiphenyl co-treated with 2,4,5,2',5'-pentachlorobiphenyl co-treated with 2,2',3',4,4',5-hexachlorobiphenyl co-treated with 2,4,5,2',4',5'-hexachlorobiphenyl co-treated with PCB 180] results in decreased expression of STXBP5L mRNA (PMID 25510870)
- [the compound co-treated with 2,5,2',5'-tetrachlorobiphenyl co-treated with 2,4,5,2',5'-pentachlorobiphenyl co-treated with 2,2',3',4,4',5-hexachlorobiphenyl co-treated with 2,4,5,2',4',5'-hexachlorobiphenyl co-treated with PCB 180] results in decreased expression of SULT2B1 mRNA (PMID 25510870)
- [the compound co-treated with 2,5,2',5'-tetrachlorobiphenyl co-treated with 2,4,5,2',5'-pentachlorobiphenyl co-treated with 2,2',3',4,4',5-hexachlorobiphenyl co-treated with 2,4,5,2',4',5'-hexachlorobiphenyl co-treated with PCB 180] results in increased expression of SUPT20 mRNA (PMID 25510870)
- [the compound co-treated with 2,5,2',5'-tetrachlorobiphenyl co-treated with 2,4,5,2',5'-pentachlorobiphenyl co-treated with 2,2',3',4,4',5-hexachlorobiphenyl co-treated with 2,4,5,2',4',5'-hexachlorobiphenyl co-treated with PCB 180] results in decreased expression of SUSD4 mRNA (PMID 25510870)
- [the compound co-treated with 2,5,2',5'-tetrachlorobiphenyl co-treated with 2,4,5,2',5'-pentachlorobiphenyl co-treated with 2,2',3',4,4',5-hexachlorobiphenyl co-treated with 2,4,5,2',4',5'-hexachlorobiphenyl co-treated with PCB 180] results in decreased expression of SV2C mRNA (PMID 25510870)
- [the compound co-treated with 2,5,2',5'-tetrachlorobiphenyl co-treated with 2,4,5,2',5'-pentachlorobiphenyl co-treated with 2,2',3',4,4',5-hexachlorobiphenyl co-treated with 2,4,5,2',4',5'-hexachlorobiphenyl co-treated with PCB 180] results in decreased expression of SVS4 mRNA (PMID 25510870)
- [the compound co-treated with 2,5,2',5'-tetrachlorobiphenyl co-treated with 2,4,5,2',5'-pentachlorobiphenyl co-treated with 2,2',3',4,4',5-hexachlorobiphenyl co-treated with 2,4,5,2',4',5'-hexachlorobiphenyl co-treated with PCB 180] results in decreased expression of SYCP1-PS1 mRNA (PMID 25510870)
- [the compound co-treated with 2,5,2',5'-tetrachlorobiphenyl co-treated with 2,4,5,2',5'-pentachlorobiphenyl co-treated with 2,2',3',4,4',5-hexachlorobiphenyl co-treated with 2,4,5,2',4',5'-hexachlorobiphenyl co-treated with PCB 180] results in increased expression of SYNE2 mRNA (PMID 25510870)
- [the compound co-treated with 2,5,2',5'-tetrachlorobiphenyl co-treated with 2,4,5,2',5'-pentachlorobiphenyl co-treated with 2,2',3',4,4',5-hexachlorobiphenyl co-treated with 2,4,5,2',4',5'-hexachlorobiphenyl co-treated with PCB 180] results in increased expression of SYT10 mRNA (PMID 25510870)
- [the compound co-treated with 2,5,2',5'-tetrachlorobiphenyl co-treated with 2,4,5,2',5'-pentachlorobiphenyl co-treated with 2,2',3',4,4',5-hexachlorobiphenyl co-treated with 2,4,5,2',4',5'-hexachlorobiphenyl co-treated with PCB 180] results in decreased expression of SYT2 mRNA (PMID 25510870)
- [the compound co-treated with 2,5,2',5'-tetrachlorobiphenyl co-treated with 2,4,5,2',5'-pentachlorobiphenyl co-treated with 2,2',3',4,4',5-hexachlorobiphenyl co-treated with 2,4,5,2',4',5'-hexachlorobiphenyl co-treated with PCB 180] results in decreased expression of SYTL5 mRNA (PMID 25510870)
- [the compound co-treated with 2,5,2',5'-tetrachlorobiphenyl co-treated with 2,4,5,2',5'-pentachlorobiphenyl co-treated with 2,2',3',4,4',5-hexachlorobiphenyl co-treated with 2,4,5,2',4',5'-hexachlorobiphenyl co-treated with PCB 180] results in decreased expression of TAC1 mRNA (PMID 25510870)
- [the compound co-treated with 2,5,2',5'-tetrachlorobiphenyl co-treated with 2,4,5,2',5'-pentachlorobiphenyl co-treated with 2,2',3',4,4',5-hexachlorobiphenyl co-treated with 2,4,5,2',4',5'-hexachlorobiphenyl co-treated with PCB 180] results in increased expression of TACC3 mRNA (PMID 25510870)
- [the compound co-treated with 2,5,2',5'-tetrachlorobiphenyl co-treated with 2,4,5,2',5'-pentachlorobiphenyl co-treated with 2,2',3',4,4',5-hexachlorobiphenyl co-treated with 2,4,5,2',4',5'-hexachlorobiphenyl co-treated with PCB 180] results in decreased expression of TACSTD2 mRNA (PMID 25510870)
- [the compound co-treated with 2,5,2',5'-tetrachlorobiphenyl co-treated with 2,4,5,2',5'-pentachlorobiphenyl co-treated with 2,2',3',4,4',5-hexachlorobiphenyl co-treated with 2,4,5,2',4',5'-hexachlorobiphenyl co-treated with PCB 180] results in increased expression of TANC1 mRNA (PMID 25510870)
- [the compound co-treated with 2,5,2',5'-tetrachlorobiphenyl co-treated with 2,4,5,2',5'-pentachlorobiphenyl co-treated with 2,2',3',4,4',5-hexachlorobiphenyl co-treated with 2,4,5,2',4',5'-hexachlorobiphenyl co-treated with PCB 180] results in decreased expression of TAS1R3 mRNA (PMID 25510870)
- [the compound co-treated with 2,5,2',5'-tetrachlorobiphenyl co-treated with 2,4,5,2',5'-pentachlorobiphenyl co-treated with 2,2',3',4,4',5-hexachlorobiphenyl co-treated with 2,4,5,2',4',5'-hexachlorobiphenyl co-treated with PCB 180] results in decreased expression of TAS2R119 mRNA (PMID 25510870)
- [the compound co-treated with 2,5,2',5'-tetrachlorobiphenyl co-treated with 2,4,5,2',5'-pentachlorobiphenyl co-treated with 2,2',3',4,4',5-hexachlorobiphenyl co-treated with 2,4,5,2',4',5'-hexachlorobiphenyl co-treated with PCB 180] results in decreased expression of TATDN1 mRNA (PMID 25510870)
- [the compound co-treated with 2,5,2',5'-tetrachlorobiphenyl co-treated with 2,4,5,2',5'-pentachlorobiphenyl co-treated with 2,2',3',4,4',5-hexachlorobiphenyl co-treated with 2,4,5,2',4',5'-hexachlorobiphenyl co-treated with PCB 180] results in increased expression of TBATA mRNA (PMID 25510870)
- [the compound co-treated with 2,5,2',5'-tetrachlorobiphenyl co-treated with 2,4,5,2',5'-pentachlorobiphenyl co-treated with 2,2',3',4,4',5-hexachlorobiphenyl co-treated with 2,4,5,2',4',5'-hexachlorobiphenyl co-treated with PCB 180] results in decreased expression of TBC1D20 mRNA (PMID 25510870)
- [the compound co-treated with 2,5,2',5'-tetrachlorobiphenyl co-treated with 2,4,5,2',5'-pentachlorobiphenyl co-treated with 2,2',3',4,4',5-hexachlorobiphenyl co-treated with 2,4,5,2',4',5'-hexachlorobiphenyl co-treated with PCB 180] results in decreased expression of TBC1D21 mRNA (PMID 25510870)
- [the compound co-treated with 2,5,2',5'-tetrachlorobiphenyl co-treated with 2,4,5,2',5'-pentachlorobiphenyl co-treated with 2,2',3',4,4',5-hexachlorobiphenyl co-treated with 2,4,5,2',4',5'-hexachlorobiphenyl co-treated with PCB 180] results in decreased expression of TBC1D32 mRNA (PMID 25510870)
- [the compound co-treated with 2,5,2',5'-tetrachlorobiphenyl co-treated with 2,4,5,2',5'-pentachlorobiphenyl co-treated with 2,2',3',4,4',5-hexachlorobiphenyl co-treated with 2,4,5,2',4',5'-hexachlorobiphenyl co-treated with PCB 180] results in increased expression of TBC1D4 mRNA (PMID 25510870)
- [the compound co-treated with 2,5,2',5'-tetrachlorobiphenyl co-treated with 2,4,5,2',5'-pentachlorobiphenyl co-treated with 2,2',3',4,4',5-hexachlorobiphenyl co-treated with 2,4,5,2',4',5'-hexachlorobiphenyl co-treated with PCB 180] results in increased expression of TBCK mRNA (PMID 25510870)
- [the compound co-treated with 2,5,2',5'-tetrachlorobiphenyl co-treated with 2,4,5,2',5'-pentachlorobiphenyl co-treated with 2,2',3',4,4',5-hexachlorobiphenyl co-treated with 2,4,5,2',4',5'-hexachlorobiphenyl co-treated with PCB 180] results in decreased expression of TCERG1L mRNA (PMID 25510870)
- [the compound co-treated with 2,5,2',5'-tetrachlorobiphenyl co-treated with 2,4,5,2',5'-pentachlorobiphenyl co-treated with 2,2',3',4,4',5-hexachlorobiphenyl co-treated with 2,4,5,2',4',5'-hexachlorobiphenyl co-treated with PCB 180] results in increased expression of TCHP mRNA (PMID 25510870)
- [the compound co-treated with 2,5,2',5'-tetrachlorobiphenyl co-treated with 2,4,5,2',5'-pentachlorobiphenyl co-treated with 2,2',3',4,4',5-hexachlorobiphenyl co-treated with 2,4,5,2',4',5'-hexachlorobiphenyl co-treated with PCB 180] results in increased expression of TCL1B4 mRNA (PMID 25510870)
- [the compound co-treated with 2,5,2',5'-tetrachlorobiphenyl co-treated with 2,4,5,2',5'-pentachlorobiphenyl co-treated with 2,2',3',4,4',5-hexachlorobiphenyl co-treated with 2,4,5,2',4',5'-hexachlorobiphenyl co-treated with PCB 180] results in decreased expression of TCRA-V2.6 mRNA (PMID 25510870)
- [the compound co-treated with 2,5,2',5'-tetrachlorobiphenyl co-treated with 2,4,5,2',5'-pentachlorobiphenyl co-treated with 2,2',3',4,4',5-hexachlorobiphenyl co-treated with 2,4,5,2',4',5'-hexachlorobiphenyl co-treated with PCB 180] results in decreased expression of TCRB-J mRNA (PMID 25510870)
- [the compound co-treated with 2,5,2',5'-tetrachlorobiphenyl co-treated with 2,4,5,2',5'-pentachlorobiphenyl co-treated with 2,2',3',4,4',5-hexachlorobiphenyl co-treated with 2,4,5,2',4',5'-hexachlorobiphenyl co-treated with PCB 180] results in decreased expression of TCSTV3 mRNA (PMID 25510870)
- [the compound co-treated with 2,5,2',5'-tetrachlorobiphenyl co-treated with 2,4,5,2',5'-pentachlorobiphenyl co-treated with 2,2',3',4,4',5-hexachlorobiphenyl co-treated with 2,4,5,2',4',5'-hexachlorobiphenyl co-treated with PCB 180] results in increased expression of TDRD6 mRNA (PMID 25510870)
- [the compound co-treated with 2,5,2',5'-tetrachlorobiphenyl co-treated with 2,4,5,2',5'-pentachlorobiphenyl co-treated with 2,2',3',4,4',5-hexachlorobiphenyl co-treated with 2,4,5,2',4',5'-hexachlorobiphenyl co-treated with PCB 180] results in increased expression of TEAD2 mRNA (PMID 25510870)
- [the compound co-treated with 2,5,2',5'-tetrachlorobiphenyl co-treated with 2,4,5,2',5'-pentachlorobiphenyl co-treated with 2,2',3',4,4',5-hexachlorobiphenyl co-treated with 2,4,5,2',4',5'-hexachlorobiphenyl co-treated with PCB 180] results in decreased expression of TESC mRNA (PMID 25510870)
- [the compound co-treated with 2,5,2',5'-tetrachlorobiphenyl co-treated with 2,4,5,2',5'-pentachlorobiphenyl co-treated with 2,2',3',4,4',5-hexachlorobiphenyl co-treated with 2,4,5,2',4',5'-hexachlorobiphenyl co-treated with PCB 180] results in increased expression of TESCL mRNA (PMID 25510870)
- [the compound co-treated with 2,5,2',5'-tetrachlorobiphenyl co-treated with 2,4,5,2',5'-pentachlorobiphenyl co-treated with 2,2',3',4,4',5-hexachlorobiphenyl co-treated with 2,4,5,2',4',5'-hexachlorobiphenyl co-treated with PCB 180] results in decreased expression of TESMIN mRNA (PMID 25510870)
- [the compound co-treated with 2,5,2',5'-tetrachlorobiphenyl co-treated with 2,4,5,2',5'-pentachlorobiphenyl co-treated with 2,2',3',4,4',5-hexachlorobiphenyl co-treated with 2,4,5,2',4',5'-hexachlorobiphenyl co-treated with PCB 180] results in decreased expression of TEX2 mRNA (PMID 25510870)
- [the compound co-treated with 2,5,2',5'-tetrachlorobiphenyl co-treated with 2,4,5,2',5'-pentachlorobiphenyl co-treated with 2,2',3',4,4',5-hexachlorobiphenyl co-treated with 2,4,5,2',4',5'-hexachlorobiphenyl co-treated with PCB 180] results in decreased expression of TEX22 mRNA (PMID 25510870)
- [the compound co-treated with 2,5,2',5'-tetrachlorobiphenyl co-treated with 2,4,5,2',5'-pentachlorobiphenyl co-treated with 2,2',3',4,4',5-hexachlorobiphenyl co-treated with 2,4,5,2',4',5'-hexachlorobiphenyl co-treated with PCB 180] results in increased expression of TEX30 mRNA (PMID 25510870)
- [the compound co-treated with 2,5,2',5'-tetrachlorobiphenyl co-treated with 2,4,5,2',5'-pentachlorobiphenyl co-treated with 2,2',3',4,4',5-hexachlorobiphenyl co-treated with 2,4,5,2',4',5'-hexachlorobiphenyl co-treated with PCB 180] results in increased expression of TFAP2C mRNA (PMID 25510870)

Compound: 2,4,4'-trichlorobiphenyl (MeSH C081766)
